A KEGG ortholog group

## Reactions catalysed
- ATP + UDP-N-acetylmuramoyl-L-alanyl-D-glutamate + L-Lysine <=> ADP + Orthophosphate + UDP-N-acetylmuramoyl-L-alanyl-gamma-D-glutamyl-L-lysine (R02786)

## Pathways
- Peptidoglycan biosynthesis (map00550)
- Metabolic pathways (map01100)

## Functional classification
- KEGG Orthology (KO) > Brite Hierarchies > Protein families: metabolism > Peptidoglycan biosynthesis and degradation proteins
- Enzymes > 6. Ligases > 6.3  Forming carbon-nitrogen bonds > 6.3.2  Acid-D-amino-acid ligases (peptide synthases) > 6.3.2.7  UDP-N-acetylmuramoyl-L-alanyl-D-glutamate---L-lysine ligase
- Peptidoglycan biosynthesis and degradation proteins > Precursor biosynthesis > Amino acid ligase

This ortholog is UDP-N-acetylmuramoyl-L-alanyl-D-glutamate-L-lysine ligase.
KEGG ortholog K05362
Symbol: murE
EC: 6.3.2.7

## Cross-references
- COG: COG0769
- GO: 0047482

## References
- Triolo TA et al. Cloning, expression and characterization of the Streptococcus pyogenes murE gene encoding a UDP-MurNAc-l-alanyl-d-glutamate: l-lysine ligase Enzyme Microb Technol 35:300-308 (2004) doi:10.1016/j.enzmictec.2004.03.020
